Pathway: IMP biosynthesis via de novo pathway
Organism: Burkholderia pseudomallei (strain 668)

Class: Purine metabolism

Sub-pathway: 5-formamido-1-(5-phospho-D-ribosyl)imidazole-4-carboxamide from 5-amino-1-(5-phospho-D-ribosyl)imidazole-4-carboxamide (10-formyl THF route)
Step 1 of 1: Bifunctional purine biosynthesis protein PurH, gene purH (BURPS668_3363), UniProt A3NDF2, EC 2.1.2.3, 3.5.4.10
  (6R)-10-formyltetrahydrofolate + 5-amino-1-(5-phospho-beta-D-ribosyl)imidazole-4-carboxamide = 5-formamido-1-(5-phospho-D-ribosyl)imidazole-4-carboxamide + (6S)-5,6,7,8-tetrahydrofolate [RHEA:22192]
  IMP + H2O = 5-formamido-1-(5-phospho-D-ribosyl)imidazole-4-carboxamide [RHEA:18445]
  Evidence for the pathway: by sequence model

Sub-pathway: IMP from 5-formamido-1-(5-phospho-D-ribosyl)imidazole-4-carboxamide
Step 1 of 1: Bifunctional purine biosynthesis protein PurH, gene purH (BURPS668_3363), UniProt A3NDF2, EC 2.1.2.3, 3.5.4.10
  (6R)-10-formyltetrahydrofolate + 5-amino-1-(5-phospho-beta-D-ribosyl)imidazole-4-carboxamide = 5-formamido-1-(5-phospho-D-ribosyl)imidazole-4-carboxamide + (6S)-5,6,7,8-tetrahydrofolate [RHEA:22192]
  IMP + H2O = 5-formamido-1-(5-phospho-D-ribosyl)imidazole-4-carboxamide [RHEA:18445]
  Evidence for the pathway: by sequence model

Sub-pathway: N(2)-formyl-N(1)-(5-phospho-D-ribosyl)glycinamide from N(1)-(5-phospho-D-ribosyl)glycinamide (formate route)
Step 1 of 1: Formate-dependent phosphoribosylglycinamide formyltransferase, gene purT (BURPS668_1188), UniProt A3N7B6, EC 6.3.1.21
  N(1)-(5-phospho-beta-D-ribosyl)glycinamide + formate + ATP => N(2)-formyl-N(1)-(5-phospho-beta-D-ribosyl)glycinamide + ADP + phosphate + H(+) [RHEA:24829]
  Evidence for the pathway: by sequence model

Sub-pathway: 5-amino-1-(5-phospho-D-ribosyl)imidazole from N(2)-formyl-N(1)-(5-phospho-D-ribosyl)glycinamide
Step 2 of 2: Phosphoribosylformylglycinamidine cyclo-ligase, gene purM (BURPS668_3267), UniProt A3ND57, EC 6.3.3.1
  2-formamido-N(1)-(5-O-phospho-beta-D-ribosyl)acetamidine + ATP = 5-amino-1-(5-phospho-beta-D-ribosyl)imidazole + ADP + phosphate + H(+) [RHEA:23032]
  Location: Cytoplasm
  Evidence for the pathway: by sequence model
